(2E,19Z,22Z,25Z,28Z)-tetratriacontapentaenoyl-CoA (cpd40725) in ModelSEED biochemistry

formula C55H88N7O17P3S, charge -4; SMILES CCCCC/C=C\C/C=C\C/C=C\C/C=C\CCCCCCCCCCCCCCC/C=C/C(=O)SCCNC(=O)CCNC(=O)[C@H](O)C(C)(C)COP(=O)([O-])OP(=O)([O-])OC[C@H]1O[C@@H](n2cnc3c(N)ncnc32)[C@H](O)[C@@H]1OP(=O)([O-])[O-]; InChIKey XBHYONKUMYHCHT-QWCIKKMASA-J

Synonyms: (2E,19Z,22Z,25Z,28Z)-tetratriacontapentaenoyl-coenzyme A(4-); 2trans,19cis,22cis,25cis,28cis-tetratriacontapentaenoyl-CoA(4-); 3'-phosphonatoadenosine 5'-{3-[(3R)-3-hydroxy-4-({3-[(2-{[(2E,19Z,22Z,25Z,28Z)-tetratriaconta-2,19,22,25,28-pentaenoyl]sulfanyl}ethyl)amino]-3-oxopropyl}amino)-2,2-dimethyl-4-oxobutyl] diphosphate}

ChEBI 76436

Formed in:
- (3R)-hydroxy-(19Z,22Z,25Z,28Z)-tetratriacontatetraenoyl-CoA <=> H2O + (2E,19Z,22Z,25Z,28Z)-tetratriacontapentaenoyl-CoA (rxn50978)
Consumed in:
- NADPH + H+ + (2E,19Z,22Z,25Z,28Z)-tetratriacontapentaenoyl-CoA => NADP + (19Z,22Z,25Z,28Z)-tetratriacontatetraenoyl-CoA (rxn50979)